# RARB-RXRA complex

Organism: Homo sapiens
Source: CORUM
Cell line: in vitro
Purification: electrophoretic mobility shift assay
Reference: PMID 1310350

Retinoids bind to six distinct nuclear receptors in mammals, altering the transcriptional activity of these transcription factors from repressors to activators of gene expression. The retinoic acid receptors (RARs) and retinoid X receptors mediate both the organismal and cellular effects of intracellular retinoic acids. The structure of the complex was shown in PMID: 29021580

Subunits (2):
- RARB (retinoic acid receptor beta): Retinoic acid receptor beta; 1 copies
- RXRA (retinoid X receptor alpha): Retinoic acid receptor RXR-alpha; 1 copies

Synonyms: NR1B2-NR2B1 complex
Functions: nucleus; regulation of DNA-templated transcription; cellular response to retinoic acid
Drugs: Using electrophoretic supershift assays, it was shown that alitretinoin (9-cis retinoic acid) activates DNA binding of the RARB-RXRA complex (PMID: 1323763). Using biochemical DNA-binding assays, it was shown that adapalene and tretinoin (all-trans retinoic acid; atRA) increases DNA-binding affinity of the RARB-RXRA complex (PMID: 29021580).
